# Staphopain B (gene SSPB, UniProt P0C1S6, HMDBP13381); also called Staphylococcal cysteine proteinase B, Staphylopain B

Organism: Staphylococcus aureus
EC: 3.4.22.-
Specific function: Cysteine protease that plays an important role in the inhibition of host innate immune response. Degrades host elastin, fibrogen, fibronectin and kininogen. Blocks phagocytosis of opsonised S. aureus by neutrophils and monocytes by inducing their death in a proteolytic activity-dependent manner (PubMed:20375568, PubMed:19284294). Decreases surface expression of the 'don't eat me' signal CD31 on neutrophils (PubMed:19284294). Cleaves host galectin-3/LGALS3, thereby inhibiting the neutrophil-activating ability of the lectin (PubMed:28438975).
Domains: Peptidase_C47 (PF05543), Staphopain_pro (PF14731)

## Associated metabolites
Elastin

## Gene Ontology
Biological process: pathogenesis
Cellular component: extracellular region
Molecular function: cysteine-type peptidase activity

## References
PMID 15576326, PMID 12890028, PMID 20375568, PMID 19284294, PMID 12874290, PMID 15518582, PMID 15644332